# similar to stage IV sporulation protein
KEGG ortholog K06438
Symbol: yqfD

Functional classification
  KEGG Orthology (KO) > Not Included in Pathway or Brite > Unclassified: signaling and cellular processes > Cell growth

Genes in model organisms
  Bacillus subtilis subsp. subtilis 168: yqfD
